Organism: Pseudomonas aeruginosa PAO1
Location: Cytoplasmic
Specific function: coenzyme binding, catalytic activity

Protein: probable epimerase (PA4068)